Targeting strategies in the treatment of fumarate hydratase deficient renal cell carcinoma
Targeting strategies in the treatment of fumarate hydratase deficient renal cell carcinoma. Andrea Katharina Lindner, et al. Front Oncol. 2022;12:906014. PMC9337267, F1

Metabolic changes, signalling pathway alterations and therapeutic targets in FHdRCC. (A) Metabolic changes in FH deficiency: in the glycolytic pathway, glucose is converted to pyruvate by glycolysis (GLY), which can enter the mitochondria and fuel the tricarboxylic acid cycle (TCA) cycle, also known as citrate as well as Krebs cycle. Succinate dehydrogenase (SDH) generates fumarate and fumarate hydratase (FH) catalyzes the stereospecific hydration of fumarate to form L-malate. Glutaminase (GLS) breaks down glutamine to form glutamate, which is further converted to α-ketoglutarate and feeds the TCA cycle. In the urea cycle, argininosuccinate is cleaved by argininosuccinase (ASL), producing additional fumarate. This step can be reversed by the argininosuccinase synthase (ASS) if argininosuccinate is required (). In FH deficiency, fumarate accumulating in the mitochondria can leak out to the cytosol and become an ‘oncometabolite’. (B) Fumarate-induced activation of signalling pathways: cytosolic fumarate, like succinate, inhibits a family of prolyl hydroxylases (PHDs), which under normoxia destabilize hypoxia-inducible factor (HIF) through hydroxylation of prolyl residues. Fumarate (and succinate)-induced PHD inhibition causes HIF-1α accumulation. In the nucleus, HIF-1α activates the transcription of target genes including vascular endothelial growth factor (VEGF) and glycolytic genes, initiating the metabolic shift known as the Warburg effect (left panel). Fumarate and succinate accumulation can also act as α-ketoglutarate (α-KG) antagonist, inhibiting α-KG-dependent dioxygenases. Thus, histone de-methylation process catalyzed by histone demethylases (KDM) is inhibited. Consecutively, epigenetic alterations including hypermethylation at histone markers H3K9 and HRK27 inhibit tumor suppressor genes resulting in tumor progression, drug resistance and cell dedifferentiation (31, mid panel). In a non-enzymatic process, high concentrations of fumarate can also lead to the succination of cysteine residues of Kelch-like ECH-associated protein 1 (KEAP1), which thus loses its ability to prevent nuclear factor (erythroid-derived 2)-like 2 (NRF2)-mediated antioxidant responses (right panel). In FHdRCC, NRF2 activation is protumorigenic. (C) Targeting strategies for FHdRCC: fumarate-induced HIF activation promotes tumor angiogenesis and proliferation through VEGF signalling, suggesting the use of bevacizumab to neutralize VEGF. Activation of the epidermal growth factor receptor (EGFR), a frequent event in many tumors, can also activate HIF-1α, and HIF-1α induced VEGF can contribute to the resistance against EGFR inhibitor such as erlotinib. This has led to bevacizumab plus erlotinib combination therapy in certain cancer types including FHdRCC. The metabolic shift arising from FH deficiency results in decreased levels of adenosine monophosphate (AMP)-activated protein kinase (AMPK) and, as a consequence, of the tumor suppressor p53. Raising the activity of AMPK again may therefore also be desirable in FHdRCC, which can be achieved using metformin, an indirect AMPK activator (). In addition, targeting the metabolic escape routes of FH-deficient cells through inhibitors of heme biosynthesis and degradation would be attractive in the treatment of FHdRCC (). Given the strict arginine dependence of FH-deficient tumor cells arginine deprivation () and de-methylating agents () according to DNA CGI hypermethylation phenotype might be a therapy-supporting concept.

Automatic matches of the figure's words to Homo sapiens gene names (unchecked): ASL, EGFR, FH, KEAP1, GLS
